Reaction: chloroacetic acid halidohydrolase
KEGG reaction R05287

[Equation]
Chloroacetic acid + H2O <=> Glycolate + Hydrochloric acid

[Compounds]
- H2O (C00001, H2O)
- Glycolate (C00160, C2H4O3)
- Hydrochloric acid (C01327, HCl)
- Chloroacetic acid (C06755, C2H3ClO2)

[Substrate-product pairs]
- Glycolate / Chloroacetic acid (RC00697)

[Pathways]
- Chlorocyclohexane and chlorobenzene degradation (map00361)
- Chloroalkane and chloroalkene degradation (map00625)
- Metabolic pathways (map01100)
- Microbial metabolism in diverse environments (map01120)

[Enzymes]
- (S)-2-haloacid dehalogenase (EC 3.8.1.2)
- haloacetate dehalogenase (EC 3.8.1.3)

[Orthologs]
- 2-haloacid dehalogenase (K01560)
- haloacetate dehalogenase (dehH, K01561)

[Cross-references]
- RHEA: 25192
